MNXR161996: Phospholipid: diacylglycerol acyltransferase (16:0/16:1(9Z)/16:1(9Z))

Reaction: 1,2-Diacyl-sn-glycerol(16:0/16:1(9Z)) (MNXM1091511) + Phosphatidylcholine(14:0/16:1(9Z)) (MNXM1093704) = 1-14:0-2-lysophosphatidylcholine (MNXM1091648) + Triacylglycerol (16:0/16:1(9Z)/16:1(9Z)) (MNXM1094177)
Not balanced or not checked.
Compounds:
- 1,2-Diacyl-sn-glycerol(16:0/16:1(9Z)) (MNXM1091511; biggM:12dgr1601619Z)
- Phosphatidylcholine(14:0/16:1(9Z)) (MNXM1093704; biggM:pc1401619Z)
- 1-14:0-2-lysophosphatidylcholine (MNXM1091648; biggM:1agpc140)
- Triacylglycerol (16:0/16:1(9Z)/16:1(9Z)) (MNXM1094177; biggM:tag1601619Z1619Z)

The same reaction in each source database:
- BiGG PLDAGAT_PALM_HDE_HDE_PC_1_c (Phospholipid: diacylglycerol acyltransferase (16:0/16:1(9Z)/16:1(9Z))): 1-14:0-2-lysophosphatidylcholine + Triacylglycerol (16:0/16:1(9Z)/16:1(9Z)) = 1,2-Diacyl-sn-glycerol(16:0/16:1(9Z)) + Phosphatidylcholine(14:0/16:1(9Z))
